Reaction: phenylacetyl-CoA + Acceptor + 2 H2O = a reduced two electron carrier + CoA + phenylglyoxylate
Not balanced or not checked.
Compounds:
- phenylacetyl-CoA (MNXM1104563; chebi:57390), C29H38N7O17P3S, charge -4, SMILES CC(C)(COP(=O)([O-])OP(=O)([O-])OC[C@H]1O[C@@H](N2C=NC3=C2N=CN=C3N)[C@H](O)[C@@H]1OP(=O)([O-])[O-])[C@@H](O)C(=O)NCCC(=O)NCCSC(=O)CC1=CC=CC=C1
- Acceptor (MNXM8975; keggC:C00028)
- H2O (WATER; mnx:WATER), H2O, charge 0, SMILES [H]O[H]
- a reduced two electron carrier (MNXM36; metacycM:Donor-H2), H4*, charge 0, SMILES [H][*]([H])([H])[H]
- CoA (MNXM727276; chebi:57287), C21H32N7O16P3S, charge -4, SMILES CC(C)(COP(=O)([O-])OP(=O)([O-])OC[C@H]1O[C@@H](N2C=NC3=C2N=CN=C3N)[C@H](O)[C@@H]1OP(=O)([O-])[O-])[C@@H](O)C(=O)NCCC(=O)NCCS
- phenylglyoxylate (MNXM764; chebi:36656), C8H5O3, charge -1, SMILES O=C([O-])C(=O)C1=CC=CC=C1

The same reaction in each source database:
- ModelSEED: 2 H2O + Phenylacetyl-CoA + Acceptor = CoA + 3 H+ + Benzoylformate + Donor-H2

Names: PHENACEOX-RXN.c; PHENACEOX-RXN.e
EC numbers: 1.17.99.-
Source identifiers: ModelSEED rxn20531, ModelSEED rxn20532
MetaNetX MNXR175634
